A human disease entry

Genes:
- FGFR1 (fibroblast growth factor receptor 1)

The disease described above: Hartsfield syndrome
KEGG disease H01850
Also called: Holoprosencephaly, ectrodactyly, and cleft/lip palate
Category: Congenital malformation

Harstfield syndrome is the rare and unique association of holoprosencephaly (HPE) and ectrodactyly, with or without cleft lip and palate, and variable additional features. HPE and ectrodactyly can occur, separately, as part of numerous syndromes, but the co-occurrence of these two malformations has only been reported only in a very limited number. Additional signs such as craniosynostosis, hypertelorism or hypotelorism, microphthalmia, abnormal ears, radial agenesis, genital anomalies, severe psychomotor retardation, and hypothalamic-pituitary dysfunction have been observed. Dominant or recessive FGFR1 mutations are responsible for Hartsfield syndrome.

Classification:
- Human diseases in ICD-11 classification > 20 Developmental anomalies > Multiple developmental anomalies or syndromes > LD2F  Syndromes with multiple structural anomalies, without predominant body system involvement

Cross-references:
- ICD-11: LD2F.Y
- MeSH: C564484
- OMIM: 615465

References:
- Simonis N et al. FGFR1 mutations cause Hartsfield syndrome, the unique association of holoprosencephaly and ectrodactyly. J Med Genet 50:585-92 (2013) doi:10.1136/jmedgenet-2013-101603
- Zechi-Ceide RM et al. Holoprosencephaly, ectrodactyly, and bilateral cleft of lip and palate: exclusion of SHH, TGIF, SIX3, GLI2, TP73L, and DHCR7 as candidate genes. Am J Med Genet A 149A:1277-9 (2009) doi:10.1002/ajmg.a.32844
- Hartsfield et al. Hypertelorism associated with holoprosencephaly and ectrodactyly. J Clin Dysmorphol 2:27-31 (1984)
